Heterotrimeric GTP-binding protein coupled receptor signaling pathway (through_G_alpha_s,_cholera_toxin,_adenylate_cyclase_and_cAMP) ( GPCR signaling (cholera toxin) ) (part 10 of 13)
Source: INOH, through Pathway Commons. Organism: Homo sapiens.
These relations were computed from reaction records, so a cited paper may support only one of the underlying steps. Where INOH names a whole class, such as kinases, every member is listed, tested or not.

Relations between its molecules:
- Found in complexes with one another: FZD9, GIP [PMID 14734786].
- Found in complexes with one another: FZD9, GNRH1 [PMID 14734786].
- Found in complexes with one another: FZD9, GRP [PMID 14734786].
- Found in complexes with one another: FZD9, HBEGF [PMID 14734786].
- Found in complexes with one another: FZD9, HGF [PMID 14734786].
- Found in complexes with one another: FZD9, IFNA1 [PMID 14734786].
- Found in complexes with one another: FZD9, IFNA10 [PMID 14734786].
- Found in complexes with one another: FZD9, IFNA13 [PMID 14734786].
- Found in complexes with one another: FZD9, IFNA14 [PMID 14734786].
- Found in complexes with one another: FZD9, IFNA16 [PMID 14734786].
- Found in complexes with one another: FZD9, IFNA17 [PMID 14734786].
- Found in complexes with one another: FZD9, IFNA2 [PMID 14734786].
- Found in complexes with one another: FZD9, IFNA21 [PMID 14734786].
- Found in complexes with one another: FZD9, IFNA4 [PMID 14734786].
- Found in complexes with one another: FZD9, IFNA5 [PMID 14734786].
- Found in complexes with one another: FZD9, IFNA6 [PMID 14734786].
- Found in complexes with one another: FZD9, IFNA7 [PMID 14734786].
- Found in complexes with one another: FZD9, IFNA8 [PMID 14734786].
- Found in complexes with one another: FZD9, IFNB1 [PMID 14734786].
- Found in complexes with one another: FZD9, IFNG [PMID 14734786].
- Found in complexes with one another: FZD9, IFNW1 [PMID 14734786].
- Found in complexes with one another: FZD9, IGF1 [PMID 14734786].
- Found in complexes with one another: FZD9, IGF2 [PMID 14734786].
- Found in complexes with one another: FZD9, IHH [PMID 14734786].
- Found in complexes with one another: FZD9, IL10 [PMID 14734786].
- Found in complexes with one another: FZD9, IL11 [PMID 14734786].
- Found in complexes with one another: FZD9, IL12A [PMID 14734786].
- Found in complexes with one another: FZD9, IL12B [PMID 14734786].
- Found in complexes with one another: FZD9, IL13 [PMID 14734786].
- Found in complexes with one another: FZD9, IL15 [PMID 14734786].
- Found in complexes with one another: FZD9, IL16 [PMID 14734786].
- Found in complexes with one another: FZD9, IL17A [PMID 14734786].
- Found in complexes with one another: FZD9, IL18 [PMID 14734786].
- Found in complexes with one another: FZD9, IL1A [PMID 14734786].
- Found in complexes with one another: FZD9, IL1B [PMID 14734786].
- Found in complexes with one another: FZD9, IL3 [PMID 14734786].
- Found in complexes with one another: FZD9, IL4 [PMID 14734786].
- Found in complexes with one another: FZD9, IL5 [PMID 14734786].
- Found in complexes with one another: FZD9, IL6 [PMID 14734786].
- Found in complexes with one another: FZD9, IL7 [PMID 14734786].
- Found in complexes with one another: FZD9, IL9 [PMID 14734786].
- Found in complexes with one another: FZD9, INHA [PMID 14734786].
- Found in complexes with one another: FZD9, INHBA [PMID 14734786].
- Found in complexes with one another: FZD9, INHBB [PMID 14734786].
- Found in complexes with one another: FZD9, INHBC [PMID 14734786].
- Found in complexes with one another: FZD9, INHBE [PMID 14734786].
- Found in complexes with one another: FZD9, INS [PMID 14734786].
- Found in complexes with one another: FZD9, JAG1 [PMID 14734786].
- Found in complexes with one another: FZD9, JAG2 [PMID 14734786].
- Found in complexes with one another: FZD9, KITLG [PMID 14734786].
- Found in complexes with one another: FZD9, KNG1 [PMID 14734786].
- Found in complexes with one another: FZD9, LEP [PMID 14734786].
- Found in complexes with one another: FZD9, LHB [PMID 14734786].
- Found in complexes with one another: FZD9, LIF [PMID 14734786].
- Found in complexes with one another: FZD9, LTA [PMID 14734786].
- Found in complexes with one another: FZD9, MLN [PMID 14734786].
- Found in complexes with one another: FZD9, MSTN [PMID 14734786].
- Found in complexes with one another: FZD9, NDP [PMID 14734786].
- Found in complexes with one another: FZD9, NGF [PMID 14734786].
- Found in complexes with one another: FZD9, NODAL [PMID 14734786].
- Found in complexes with one another: FZD9, NPPA [PMID 14734786].
- Found in complexes with one another: FZD9, NPY [PMID 14734786].
- Found in complexes with one another: FZD9, NRG1 [PMID 14734786].
- Found in complexes with one another: FZD9, NRG2 [PMID 14734786].
- Found in complexes with one another: FZD9, NRG3 [PMID 14734786].
- Found in complexes with one another: FZD9, NRG4 [PMID 14734786].
- Found in complexes with one another: FZD9, NTF3 [PMID 14734786].
- Found in complexes with one another: FZD9, NTF4 [PMID 14734786].
- Found in complexes with one another: FZD9, OXT [PMID 14734786].
- Found in complexes with one another: FZD9, PDGFA [PMID 14734786].
- Found in complexes with one another: FZD9, PDGFB [PMID 14734786].
- Found in complexes with one another: FZD9, POMC [PMID 14734786].
- Found in complexes with one another: FZD9, PPY [PMID 14734786].
- Found in complexes with one another: FZD9, PRL [PMID 14734786].
- Found in complexes with one another: FZD9, PRLH [PMID 14734786].
- Found in complexes with one another: FZD9, PYY [PMID 14734786].
- Found in complexes with one another: FZD9, SCT [PMID 14734786].
- Found in complexes with one another: FZD9, SHH [PMID 14734786].
- Found in complexes with one another: FZD9, SST [PMID 14734786].
- Found in complexes with one another: FZD9, TAC1 [PMID 14734786].
- Found in complexes with one another: FZD9, TAC3 [PMID 14734786].
- Found in complexes with one another: FZD9, TGFA [PMID 14734786].
- Found in complexes with one another: FZD9, TGFB1 [PMID 14734786].
- Found in complexes with one another: FZD9, TGFB2 [PMID 14734786].
- Found in complexes with one another: FZD9, TGFB3 [PMID 14734786].
- Found in complexes with one another: FZD9, THPO [PMID 14734786].
- Found in complexes with one another: FZD9, TNF [PMID 14734786].
- Found in complexes with one another: FZD9, TNFSF10 [PMID 14734786].
- Found in complexes with one another: FZD9, TRH [PMID 14734786].
- Found in complexes with one another: FZD9, TSHB [PMID 14734786].
- Found in complexes with one another: FZD9, TXLNA [PMID 14734786].
- Found in complexes with one another: FZD9, VEGFA [PMID 14734786].
- Found in complexes with one another: FZD9, VEGFB [PMID 14734786].
- Found in complexes with one another: FZD9, VEGFC [PMID 14734786].
- Found in complexes with one another: FZD9, VEGFD [PMID 14734786].
- Found in complexes with one another: FZD9, VIP [PMID 14734786].
- Found in complexes with one another: FZD9, WNT1 [PMID 14734786].
- Found in complexes with one another: FZD9, WNT10A [PMID 14734786].
- Found in complexes with one another: FZD9, WNT10B [PMID 14734786].
- Found in complexes with one another: FZD9, WNT11 [PMID 14734786].
- Found in complexes with one another: FZD9, WNT16 [PMID 14734786].
- Found in complexes with one another: FZD9, WNT2 [PMID 14734786].
- Found in complexes with one another: FZD9, WNT2B [PMID 14734786].
- Found in complexes with one another: FZD9, WNT3 [PMID 14734786].
- Found in complexes with one another: FZD9, WNT3A [PMID 14734786].
- Found in complexes with one another: FZD9, WNT4 [PMID 14734786].
- Found in complexes with one another: FZD9, WNT5A [PMID 14734786].
- Found in complexes with one another: FZD9, WNT5B [PMID 14734786].
- Found in complexes with one another: FZD9, WNT6 [PMID 14734786].
- Found in complexes with one another: FZD9, WNT7A [PMID 14734786].
- Found in complexes with one another: FZD9, WNT7B [PMID 14734786].
- Found in complexes with one another: FZD9, WNT8A [PMID 14734786].
- Found in complexes with one another: FZD9, WNT8B [PMID 14734786].
- Found in complexes with one another: FZD9, WNT9A [PMID 14734786].
- Found in complexes with one another: FZD9, WNT9B [PMID 14734786].
- Found in complexes with one another: GNAS, GNB3, GNGT2, GRM1 [PMID 11672421, 14734786].
- Found in complexes with one another: GNB5, GRM1 [PMID 11672421, 14734786].
- Found in complexes with one another: AGT, GRM1 [PMID 14734786].
- Found in complexes with one another: AREG, GRM1 [PMID 14734786].
- Found in complexes with one another: AVP, GRM1 [PMID 14734786].
- Found in complexes with one another: BDNF, GRM1 [PMID 14734786].
- Found in complexes with one another: BMP10, GRM1 [PMID 14734786].
- Found in complexes with one another: BMP15, GRM1 [PMID 14734786].
- Found in complexes with one another: BMP2, GRM1 [PMID 14734786].
- Found in complexes with one another: BMP3, GRM1 [PMID 14734786].
- Found in complexes with one another: BMP4, GRM1 [PMID 14734786].
- Found in complexes with one another: BMP5, GRM1 [PMID 14734786].
- Found in complexes with one another: BMP6, GRM1 [PMID 14734786].
- Found in complexes with one another: BMP7, GRM1 [PMID 14734786].
- Found in complexes with one another: BMP8B, GRM1 [PMID 14734786].
- Found in complexes with one another: BTC, GRM1 [PMID 14734786].
- Found in complexes with one another: CALCA, GRM1 [PMID 14734786].
- Found in complexes with one another: CALCB, GRM1 [PMID 14734786].
- Found in complexes with one another: CCK, GRM1 [PMID 14734786].
- Found in complexes with one another: CD40LG, GRM1 [PMID 14734786].
- Found in complexes with one another: CD80, GRM1 [PMID 14734786].
- Found in complexes with one another: CD86, GRM1 [PMID 14734786].
- Found in complexes with one another: CGA, GRM1 [PMID 14734786].
- Found in complexes with one another: CRH, GRM1 [PMID 14734786].
- Found in complexes with one another: CSF2, GRM1 [PMID 14734786].
- Found in complexes with one another: CSF3, GRM1 [PMID 14734786].
- Found in complexes with one another: CXCL8, GRM1 [PMID 14734786].
- Found in complexes with one another: DBI, GRM1 [PMID 14734786].
- Found in complexes with one another: DHH, GRM1 [PMID 14734786].
- Found in complexes with one another: DLL1, GRM1 [PMID 14734786].
- Found in complexes with one another: DLL3, GRM1 [PMID 14734786].
- Found in complexes with one another: DLL4, GRM1 [PMID 14734786].
- Found in complexes with one another: EDN1, GRM1 [PMID 14734786].
- Found in complexes with one another: EDN2, GRM1 [PMID 14734786].
- Found in complexes with one another: EDN3, GRM1 [PMID 14734786].
- Found in complexes with one another: EGF, GRM1 [PMID 14734786].
- Found in complexes with one another: EPO, GRM1 [PMID 14734786].
- Found in complexes with one another: EREG, GRM1 [PMID 14734786].
- Found in complexes with one another: FASLG, GRM1 [PMID 14734786].
- Found in complexes with one another: FGF1, GRM1 [PMID 14734786].
- Found in complexes with one another: FGF10, GRM1 [PMID 14734786].
- Found in complexes with one another: FGF11, GRM1 [PMID 14734786].
- Found in complexes with one another: FGF13, GRM1 [PMID 14734786].
- Found in complexes with one another: FGF14, GRM1 [PMID 14734786].
- Found in complexes with one another: FGF16, GRM1 [PMID 14734786].
- Found in complexes with one another: FGF17, GRM1 [PMID 14734786].
- Found in complexes with one another: FGF18, GRM1 [PMID 14734786].
- Found in complexes with one another: FGF19, GRM1 [PMID 14734786].
- Found in complexes with one another: FGF2, GRM1 [PMID 14734786].
- Found in complexes with one another: FGF20, GRM1 [PMID 14734786].
- Found in complexes with one another: FGF21, GRM1 [PMID 14734786].
- Found in complexes with one another: FGF22, GRM1 [PMID 14734786].
- Found in complexes with one another: FGF23, GRM1 [PMID 14734786].
- Found in complexes with one another: FGF3, GRM1 [PMID 14734786].
- Found in complexes with one another: FGF4, GRM1 [PMID 14734786].
- Found in complexes with one another: FGF5, GRM1 [PMID 14734786].
- Found in complexes with one another: FGF6, GRM1 [PMID 14734786].
- Found in complexes with one another: FGF7, GRM1 [PMID 14734786].
- Found in complexes with one another: FGF8, GRM1 [PMID 14734786].
- Found in complexes with one another: FGF9, GRM1 [PMID 14734786].
- Found in complexes with one another: FSHB, GRM1 [PMID 14734786].
- Found in complexes with one another: GAL, GRM1 [PMID 14734786].
- Found in complexes with one another: GAST, GRM1 [PMID 14734786].
- Found in complexes with one another: GCG, GRM1 [PMID 14734786].
- Found in complexes with one another: GDF10, GRM1 [PMID 14734786].
- Found in complexes with one another: GDF11, GRM1 [PMID 14734786].
- Found in complexes with one another: GDF2, GRM1 [PMID 14734786].
- Found in complexes with one another: GDF3, GRM1 [PMID 14734786].
- Found in complexes with one another: GDF5, GRM1 [PMID 14734786].
- Found in complexes with one another: GDF6, GRM1 [PMID 14734786].
- Found in complexes with one another: GDF7, GRM1 [PMID 14734786].
- Found in complexes with one another: GDF9, GRM1 [PMID 14734786].
- Found in complexes with one another: GDNF, GRM1 [PMID 14734786].
- Found in complexes with one another: GH1, GRM1 [PMID 14734786].
- Found in complexes with one another: GHRH, GRM1 [PMID 14734786].
- Found in complexes with one another: GIP, GRM1 [PMID 14734786].
- Found in complexes with one another: GNRH1, GRM1 [PMID 14734786].
- Found in complexes with one another: GRM1, GRP [PMID 14734786].
- Found in complexes with one another: GRM1, HBEGF [PMID 14734786].
- Found in complexes with one another: GRM1, HGF [PMID 14734786].
- Found in complexes with one another: GRM1, IFNA1 [PMID 14734786].
- Found in complexes with one another: GRM1, IFNA10 [PMID 14734786].
- Found in complexes with one another: GRM1, IFNA13 [PMID 14734786].
- Found in complexes with one another: GRM1, IFNA14 [PMID 14734786].
- Found in complexes with one another: GRM1, IFNA16 [PMID 14734786].
- Found in complexes with one another: GRM1, IFNA17 [PMID 14734786].
- Found in complexes with one another: GRM1, IFNA2 [PMID 14734786].
- Found in complexes with one another: GRM1, IFNA21 [PMID 14734786].
- Found in complexes with one another: GRM1, IFNA4 [PMID 14734786].
- Found in complexes with one another: GRM1, IFNA5 [PMID 14734786].
- Found in complexes with one another: GRM1, IFNA6 [PMID 14734786].
- Found in complexes with one another: GRM1, IFNA7 [PMID 14734786].
- Found in complexes with one another: GRM1, IFNA8 [PMID 14734786].
- Found in complexes with one another: GRM1, IFNB1 [PMID 14734786].
- Found in complexes with one another: GRM1, IFNG [PMID 14734786].
- Found in complexes with one another: GRM1, IFNW1 [PMID 14734786].
- Found in complexes with one another: GRM1, IGF1 [PMID 14734786].
- Found in complexes with one another: GRM1, IGF2 [PMID 14734786].
- Found in complexes with one another: GRM1, IHH [PMID 14734786].
- Found in complexes with one another: GRM1, IL10 [PMID 14734786].
- Found in complexes with one another: GRM1, IL11 [PMID 14734786].
- Found in complexes with one another: GRM1, IL12A [PMID 14734786].
- Found in complexes with one another: GRM1, IL12B [PMID 14734786].
- Found in complexes with one another: GRM1, IL13 [PMID 14734786].
- Found in complexes with one another: GRM1, IL15 [PMID 14734786].
- Found in complexes with one another: GRM1, IL16 [PMID 14734786].
- Found in complexes with one another: GRM1, IL17A [PMID 14734786].
- Found in complexes with one another: GRM1, IL18 [PMID 14734786].
- Found in complexes with one another: GRM1, IL1A [PMID 14734786].
- Found in complexes with one another: GRM1, IL1B [PMID 14734786].
- Found in complexes with one another: GRM1, IL3 [PMID 14734786].
- Found in complexes with one another: GRM1, IL4 [PMID 14734786].
- Found in complexes with one another: GRM1, IL5 [PMID 14734786].
- Found in complexes with one another: GRM1, IL6 [PMID 14734786].
- Found in complexes with one another: GRM1, IL7 [PMID 14734786].
- Found in complexes with one another: GRM1, IL9 [PMID 14734786].
- Found in complexes with one another: GRM1, INHA [PMID 14734786].
- Found in complexes with one another: GRM1, INHBA [PMID 14734786].
- Found in complexes with one another: GRM1, INHBB [PMID 14734786].
- Found in complexes with one another: GRM1, INHBC [PMID 14734786].
- Found in complexes with one another: GRM1, INHBE [PMID 14734786].
- Found in complexes with one another: GRM1, INS [PMID 14734786].
- Found in complexes with one another: GRM1, JAG1 [PMID 14734786].
- Found in complexes with one another: GRM1, JAG2 [PMID 14734786].
- Found in complexes with one another: GRM1, KITLG [PMID 14734786].
- Found in complexes with one another: GRM1, KNG1 [PMID 14734786].
- Found in complexes with one another: GRM1, LEP [PMID 14734786].
- Found in complexes with one another: GRM1, LHB [PMID 14734786].
- Found in complexes with one another: GRM1, LIF [PMID 14734786].
- Found in complexes with one another: GRM1, LTA [PMID 14734786].
- Found in complexes with one another: GRM1, MLN [PMID 14734786].
- Found in complexes with one another: GRM1, MSTN [PMID 14734786].
- Found in complexes with one another: GRM1, NDP [PMID 14734786].
- Found in complexes with one another: GRM1, NGF [PMID 14734786].
- Found in complexes with one another: GRM1, NODAL [PMID 14734786].
- Found in complexes with one another: GRM1, NPPA [PMID 14734786].
- Found in complexes with one another: GRM1, NPY [PMID 14734786].
- Found in complexes with one another: GRM1, NRG1 [PMID 14734786].
- Found in complexes with one another: GRM1, NRG2 [PMID 14734786].
- Found in complexes with one another: GRM1, NRG3 [PMID 14734786].
- Found in complexes with one another: GRM1, NRG4 [PMID 14734786].
- Found in complexes with one another: GRM1, NTF3 [PMID 14734786].
- Found in complexes with one another: GRM1, NTF4 [PMID 14734786].
- Found in complexes with one another: GRM1, OXT [PMID 14734786].
- Found in complexes with one another: GRM1, PDGFA [PMID 14734786].
- Found in complexes with one another: GRM1, PDGFB [PMID 14734786].
- Found in complexes with one another: GRM1, POMC [PMID 14734786].
- Found in complexes with one another: GRM1, PPY [PMID 14734786].
- Found in complexes with one another: GRM1, PRL [PMID 14734786].
- Found in complexes with one another: GRM1, PRLH [PMID 14734786].
- Found in complexes with one another: GRM1, PYY [PMID 14734786].
- Found in complexes with one another: GRM1, SCT [PMID 14734786].
- Found in complexes with one another: GRM1, SHH [PMID 14734786].
- Found in complexes with one another: GRM1, SST [PMID 14734786].
- Found in complexes with one another: GRM1, TAC1 [PMID 14734786].
- Found in complexes with one another: GRM1, TAC3 [PMID 14734786].
- Found in complexes with one another: GRM1, TGFA [PMID 14734786].
- Found in complexes with one another: GRM1, TGFB1 [PMID 14734786].
- Found in complexes with one another: GRM1, TGFB2 [PMID 14734786].
- Found in complexes with one another: GRM1, TGFB3 [PMID 14734786].
- Found in complexes with one another: GRM1, THPO [PMID 14734786].
- Found in complexes with one another: GRM1, TNF [PMID 14734786].
- Found in complexes with one another: GRM1, TNFSF10 [PMID 14734786].
- Found in complexes with one another: GRM1, TRH [PMID 14734786].
- Found in complexes with one another: GRM1, TSHB [PMID 14734786].
- Found in complexes with one another: GRM1, TXLNA [PMID 14734786].
- Found in complexes with one another: GRM1, VEGFA [PMID 14734786].
- Found in complexes with one another: GRM1, VEGFB [PMID 14734786].
- Found in complexes with one another: GRM1, VEGFC [PMID 14734786].
- Found in complexes with one another: GRM1, VEGFD [PMID 14734786].
- Found in complexes with one another: GRM1, VIP [PMID 14734786].
- Found in complexes with one another: GRM1, WNT1 [PMID 14734786].
- Found in complexes with one another: GRM1, WNT10A [PMID 14734786].
- Found in complexes with one another: GRM1, WNT10B [PMID 14734786].
- Found in complexes with one another: GRM1, WNT11 [PMID 14734786].
- Found in complexes with one another: GRM1, WNT16 [PMID 14734786].
- Found in complexes with one another: GRM1, WNT2 [PMID 14734786].
- Found in complexes with one another: GRM1, WNT2B [PMID 14734786].
- Found in complexes with one another: GRM1, WNT3 [PMID 14734786].
- Found in complexes with one another: GRM1, WNT3A [PMID 14734786].
- Found in complexes with one another: GRM1, WNT4 [PMID 14734786].
- Found in complexes with one another: GRM1, WNT5A [PMID 14734786].
- Found in complexes with one another: GRM1, WNT5B [PMID 14734786].
- Found in complexes with one another: GRM1, WNT6 [PMID 14734786].
- Found in complexes with one another: GRM1, WNT7A [PMID 14734786].
- Found in complexes with one another: GRM1, WNT7B [PMID 14734786].
- Found in complexes with one another: GRM1, WNT8A [PMID 14734786].
- Found in complexes with one another: GRM1, WNT8B [PMID 14734786].
- Found in complexes with one another: GRM1, WNT9A [PMID 14734786].
- Found in complexes with one another: GRM1, WNT9B [PMID 14734786].
- Found in complexes with one another: GNAS, GNB3, GNGT2, GRM2 [PMID 14734786].
- Found in complexes with one another: GNB5, GRM2 [PMID 14734786].
- Found in complexes with one another: AGT, GRM2 [PMID 14734786].
- Found in complexes with one another: AREG, GRM2 [PMID 14734786].
- Found in complexes with one another: AVP, GRM2 [PMID 14734786].
- Found in complexes with one another: BDNF, GRM2 [PMID 14734786].
- Found in complexes with one another: BMP10, GRM2 [PMID 14734786].
- Found in complexes with one another: BMP15, GRM2 [PMID 14734786].
- Found in complexes with one another: BMP2, GRM2 [PMID 14734786].
- Found in complexes with one another: BMP3, GRM2 [PMID 14734786].
- Found in complexes with one another: BMP4, GRM2 [PMID 14734786].
- Found in complexes with one another: BMP5, GRM2 [PMID 14734786].
- Found in complexes with one another: BMP6, GRM2 [PMID 14734786].
- Found in complexes with one another: BMP7, GRM2 [PMID 14734786].
- Found in complexes with one another: BMP8B, GRM2 [PMID 14734786].
- Found in complexes with one another: BTC, GRM2 [PMID 14734786].
- Found in complexes with one another: CALCA, GRM2 [PMID 14734786].
- Found in complexes with one another: CALCB, GRM2 [PMID 14734786].
- Found in complexes with one another: CCK, GRM2 [PMID 14734786].
- Found in complexes with one another: CD40LG, GRM2 [PMID 14734786].
- Found in complexes with one another: CD80, GRM2 [PMID 14734786].
- Found in complexes with one another: CD86, GRM2 [PMID 14734786].
- Found in complexes with one another: CGA, GRM2 [PMID 14734786].
- Found in complexes with one another: CRH, GRM2 [PMID 14734786].
- Found in complexes with one another: CSF2, GRM2 [PMID 14734786].
- Found in complexes with one another: CSF3, GRM2 [PMID 14734786].
- Found in complexes with one another: CXCL8, GRM2 [PMID 14734786].
- Found in complexes with one another: DBI, GRM2 [PMID 14734786].
- Found in complexes with one another: DHH, GRM2 [PMID 14734786].
- Found in complexes with one another: DLL1, GRM2 [PMID 14734786].
- Found in complexes with one another: DLL3, GRM2 [PMID 14734786].
- Found in complexes with one another: DLL4, GRM2 [PMID 14734786].
- Found in complexes with one another: EDN1, GRM2 [PMID 14734786].
- Found in complexes with one another: EDN2, GRM2 [PMID 14734786].
- Found in complexes with one another: EDN3, GRM2 [PMID 14734786].
- Found in complexes with one another: EGF, GRM2 [PMID 14734786].
- Found in complexes with one another: EPO, GRM2 [PMID 14734786].
- Found in complexes with one another: EREG, GRM2 [PMID 14734786].
- Found in complexes with one another: FASLG, GRM2 [PMID 14734786].
- Found in complexes with one another: FGF1, GRM2 [PMID 14734786].
- Found in complexes with one another: FGF10, GRM2 [PMID 14734786].
- Found in complexes with one another: FGF11, GRM2 [PMID 14734786].
- Found in complexes with one another: FGF13, GRM2 [PMID 14734786].
- Found in complexes with one another: FGF14, GRM2 [PMID 14734786].
- Found in complexes with one another: FGF16, GRM2 [PMID 14734786].
- Found in complexes with one another: FGF17, GRM2 [PMID 14734786].
- Found in complexes with one another: FGF18, GRM2 [PMID 14734786].
- Found in complexes with one another: FGF19, GRM2 [PMID 14734786].
- Found in complexes with one another: FGF2, GRM2 [PMID 14734786].
- Found in complexes with one another: FGF20, GRM2 [PMID 14734786].
- Found in complexes with one another: FGF21, GRM2 [PMID 14734786].
- Found in complexes with one another: FGF22, GRM2 [PMID 14734786].
- Found in complexes with one another: FGF23, GRM2 [PMID 14734786].
- Found in complexes with one another: FGF3, GRM2 [PMID 14734786].
- Found in complexes with one another: FGF4, GRM2 [PMID 14734786].
- Found in complexes with one another: FGF5, GRM2 [PMID 14734786].
- Found in complexes with one another: FGF6, GRM2 [PMID 14734786].
- Found in complexes with one another: FGF7, GRM2 [PMID 14734786].
- Found in complexes with one another: FGF8, GRM2 [PMID 14734786].
- Found in complexes with one another: FGF9, GRM2 [PMID 14734786].
- Found in complexes with one another: FSHB, GRM2 [PMID 14734786].
- Found in complexes with one another: GAL, GRM2 [PMID 14734786].
- Found in complexes with one another: GAST, GRM2 [PMID 14734786].
- Found in complexes with one another: GCG, GRM2 [PMID 14734786].
- Found in complexes with one another: GDF10, GRM2 [PMID 14734786].
- Found in complexes with one another: GDF11, GRM2 [PMID 14734786].
- Found in complexes with one another: GDF2, GRM2 [PMID 14734786].
- Found in complexes with one another: GDF3, GRM2 [PMID 14734786].
- Found in complexes with one another: GDF5, GRM2 [PMID 14734786].
- Found in complexes with one another: GDF6, GRM2 [PMID 14734786].
- Found in complexes with one another: GDF7, GRM2 [PMID 14734786].
- Found in complexes with one another: GDF9, GRM2 [PMID 14734786].
- Found in complexes with one another: GDNF, GRM2 [PMID 14734786].
- Found in complexes with one another: GH1, GRM2 [PMID 14734786].
- Found in complexes with one another: GHRH, GRM2 [PMID 14734786].
- Found in complexes with one another: GIP, GRM2 [PMID 14734786].
- Found in complexes with one another: GNRH1, GRM2 [PMID 14734786].
- Found in complexes with one another: GRM2, GRP [PMID 14734786].
- Found in complexes with one another: GRM2, HBEGF [PMID 14734786].
- Found in complexes with one another: GRM2, HGF [PMID 14734786].
- Found in complexes with one another: GRM2, IFNA1 [PMID 14734786].
- Found in complexes with one another: GRM2, IFNA10 [PMID 14734786].
- Found in complexes with one another: GRM2, IFNA13 [PMID 14734786].
- Found in complexes with one another: GRM2, IFNA14 [PMID 14734786].
- Found in complexes with one another: GRM2, IFNA16 [PMID 14734786].
- Found in complexes with one another: GRM2, IFNA17 [PMID 14734786].
- Found in complexes with one another: GRM2, IFNA2 [PMID 14734786].
- Found in complexes with one another: GRM2, IFNA21 [PMID 14734786].
- Found in complexes with one another: GRM2, IFNA4 [PMID 14734786].
- Found in complexes with one another: GRM2, IFNA5 [PMID 14734786].
- Found in complexes with one another: GRM2, IFNA6 [PMID 14734786].
- Found in complexes with one another: GRM2, IFNA7 [PMID 14734786].
- Found in complexes with one another: GRM2, IFNA8 [PMID 14734786].
- Found in complexes with one another: GRM2, IFNB1 [PMID 14734786].
- Found in complexes with one another: GRM2, IFNG [PMID 14734786].
- Found in complexes with one another: GRM2, IFNW1 [PMID 14734786].
- Found in complexes with one another: GRM2, IGF1 [PMID 14734786].
- Found in complexes with one another: GRM2, IGF2 [PMID 14734786].
- Found in complexes with one another: GRM2, IHH [PMID 14734786].
- Found in complexes with one another: GRM2, IL10 [PMID 14734786].
- Found in complexes with one another: GRM2, IL11 [PMID 14734786].
- Found in complexes with one another: GRM2, IL12A [PMID 14734786].
- Found in complexes with one another: GRM2, IL12B [PMID 14734786].
- Found in complexes with one another: GRM2, IL13 [PMID 14734786].
- Found in complexes with one another: GRM2, IL15 [PMID 14734786].
- Found in complexes with one another: GRM2, IL16 [PMID 14734786].
- Found in complexes with one another: GRM2, IL17A [PMID 14734786].
- Found in complexes with one another: GRM2, IL18 [PMID 14734786].
- Found in complexes with one another: GRM2, IL1A [PMID 14734786].
- Found in complexes with one another: GRM2, IL1B [PMID 14734786].
- Found in complexes with one another: GRM2, IL3 [PMID 14734786].
- Found in complexes with one another: GRM2, IL4 [PMID 14734786].
- Found in complexes with one another: GRM2, IL5 [PMID 14734786].
- Found in complexes with one another: GRM2, IL6 [PMID 14734786].
- Found in complexes with one another: GRM2, IL7 [PMID 14734786].
- Found in complexes with one another: GRM2, IL9 [PMID 14734786].
- Found in complexes with one another: GRM2, INHA [PMID 14734786].
- Found in complexes with one another: GRM2, INHBA [PMID 14734786].
- Found in complexes with one another: GRM2, INHBB [PMID 14734786].
- Found in complexes with one another: GRM2, INHBC [PMID 14734786].
- Found in complexes with one another: GRM2, INHBE [PMID 14734786].
- Found in complexes with one another: GRM2, INS [PMID 14734786].
- Found in complexes with one another: GRM2, JAG1 [PMID 14734786].
- Found in complexes with one another: GRM2, JAG2 [PMID 14734786].
- Found in complexes with one another: GRM2, KITLG [PMID 14734786].
- Found in complexes with one another: GRM2, KNG1 [PMID 14734786].
- Found in complexes with one another: GRM2, LEP [PMID 14734786].
- Found in complexes with one another: GRM2, LHB [PMID 14734786].
- Found in complexes with one another: GRM2, LIF [PMID 14734786].
- Found in complexes with one another: GRM2, LTA [PMID 14734786].
- Found in complexes with one another: GRM2, MLN [PMID 14734786].
- Found in complexes with one another: GRM2, MSTN [PMID 14734786].
- Found in complexes with one another: GRM2, NDP [PMID 14734786].
- Found in complexes with one another: GRM2, NGF [PMID 14734786].
- Found in complexes with one another: GRM2, NODAL [PMID 14734786].
- Found in complexes with one another: GRM2, NPPA [PMID 14734786].
- Found in complexes with one another: GRM2, NPY [PMID 14734786].
- Found in complexes with one another: GRM2, NRG1 [PMID 14734786].
- Found in complexes with one another: GRM2, NRG2 [PMID 14734786].
- Found in complexes with one another: GRM2, NRG3 [PMID 14734786].
- Found in complexes with one another: GRM2, NRG4 [PMID 14734786].
- Found in complexes with one another: GRM2, NTF3 [PMID 14734786].
- Found in complexes with one another: GRM2, NTF4 [PMID 14734786].
- Found in complexes with one another: GRM2, OXT [PMID 14734786].
- Found in complexes with one another: GRM2, PDGFA [PMID 14734786].
- Found in complexes with one another: GRM2, PDGFB [PMID 14734786].
- Found in complexes with one another: GRM2, POMC [PMID 14734786].
- Found in complexes with one another: GRM2, PPY [PMID 14734786].
- Found in complexes with one another: GRM2, PRL [PMID 14734786].
- Found in complexes with one another: GRM2, PRLH [PMID 14734786].
- Found in complexes with one another: GRM2, PYY [PMID 14734786].
- Found in complexes with one another: GRM2, SCT [PMID 14734786].